Future perspectives overview implicating serine/glycine metabolism-targeted therapies in combination with radiation therapy
Linking Serine/Glycine Metabolism to Radiotherapy Resistance. Anaís Sánchez-Castillo, et al. Cancers (Basel). 2021 Mar;13(6):1191. PMC8002185, F5

Future perspectives overview implicating serine/glycine metabolism-targeted therapies in combination with radiation therapy. The rational integration of serine/glycine metabolism-targeted therapies in combination with radiotherapy is important to optimize the efficacy and enhance the therapeutic ratio of radiotherapy. The stratification methods to select patients that might benefit from these combined treatment modalities could include the analysis of serine, GSH, or methionine serum levels or the expression of de novo serine/glycine biosynthesis enzymes. The therapeutic strategies targeting serine/glycine metabolism include limiting the availability of exogenous serine by diet restriction and targeting the enzymes of de novo serine/glycine biosynthesis pathways, for instance, SHMT inhibition using sertraline. In addition, mitochondrial inhibitors, e.g., metformin, phenformin or artemether, might have synergistic antitumor effects in combination with serine/glycine-targeted strategies and enhance the response to radiotherapy. Finally, targeting serine/glycine metabolism before radiotherapy, concomitantly or sequentially, requires considering serine/glycine metabolism functions in cancer cells and the tumor microenvironment and how targeting this metabolic pathway might enhance or counteract the response to radiotherapy. The blue arrows indicate expected cellular changes, in green beneficial outcome of the cellular changes and in orange the limitations of the outcomes related to the cellular changes.
